Relations of Homo sapiens NIT1 in Comparative Toxicogenomics Database, through Pathway Commons
This database curates links between chemicals and genes. Its gene-to-gene pairs are inferred by rule, often only because both genes are linked to the same chemical, so the cited papers may not show a direct effect.

NIT1 has its state changed by OGA.
NIT1 is affected by (-)-epigallocatechin 3-gallate [PMID 22079256]; 17beta-estradiol [PMID 23019147]; 2,2',4,4'-Tetrabromodiphenyl ether [PMID 31675489]; 2,4,6-tribromophenol [PMID 31675489]; 2,4-dibromophenyl 2,4,6-tribromophenyl ether [PMID 31675489]; 3,3',5,5'-tetrabromobisphenol A [PMID 31675489]; Bisphenol B [PMID 34186270]; CGP 52608 [PMID 28238834]; Copper [PMID 20971185]; N(alpha)-methyl-L-tryptophan [PMID 31054353]; acrolein [PMID 32699268]; aflatoxin B1 [PMID 27153756]; alpha-pinene [PMID 32699268]; antimycin A [PMID 33512557]; aristolochic acid A [PMID 33212167]; atrazine [PMID 22378314, 31315571]; bisphenol F [PMID 34186270]; copper(II) sulfate [PMID 19549813]; decabromodiphenyl ether [PMID 31675489]; diazinon [PMID 22964155]; doxorubicin [PMID 19277126, 29803840]; enzyme inhibitor [PMID 23301498]; fenpyroximate [PMID 33512557]; ivermectin [PMID 32959892]; methyl methanesulfonate [PMID 23649840].
NIT1 is affected by methylmercury chloride [PMID 28001369]; ozone [PMID 32699268]; picoxystrobin [PMID 33512557]; potassium chromate [PMID 22079256]; rotenone [PMID 33512557]; sodium arsenite [PMID 12016162]; tebufenpyrad [PMID 33512557]; trichostatin A [PMID 28542535]; valproic acid [PMID 29154799]; volatile organic compound [PMID 32699268].
NIT1 is in a complex with RORA.